Organism: Rhizobium meliloti (strain 1021) (Ensifer meliloti) (Sinorhizobium meliloti)

Sub-pathway: phosphatidylethanolamine from CDP-diacylglycerol
Step 2 of 2: Phosphatidylserine decarboxylase proenzyme, gene psd (R01121), UniProt Q9FDI9, EC 4.1.1.65
  a 1,2-diacyl-sn-glycero-3-phospho-L-serine + H(+) = a 1,2-diacyl-sn-glycero-3-phosphoethanolamine + CO2 [RHEA:20828]
  Cofactors: pyruvate
  Location: Cell membrane; Peripheral membrane protein
  Function: Catalyzes the formation of phosphatidylethanolamine (PtdEtn) from phosphatidylserine (PtdSer). Important for establishment of root nodule symbiosis with the host plant.
  Evidence for the pathway: by similarity

Pathway: phosphatidylethanolamine biosynthesis (phospholipid metabolism) in Rhizobium meliloti (strain 1021) (Ensifer meliloti) (Sinorhizobium meliloti).
